Organism: Rattus norvegicus
Source: CORUM
Purification: coimmunoprecipitation
Reference: PMID 20139976

Subunits (3):
- Disc1 (DISC1 scaffold protein): Disrupted in schizophrenia 1 homolog
- Kalrn (kalirin, RhoGEF kinase): Kalirin
- Rac1 (Rac family small GTPase 1): Ras-related C3 botulinum toxin substrate 1

Complex: Disc1-Kalrn-Rac1 complex
The function of Disc1-Kal-7-Rac1 singnalosome is spatially restricted and likely focused on outputs governed by the NMDA receptor action (PMID:20139976)
Synonyms: Disc1-Kal-7-Rac1 singnalosome
Functions: regulation of synaptic transmission, glutamatergic
Disease: The DISC1/Kal-7/Rac1 signalosome also plays a role in neuronal development and may also contribute to the juvenile onset of mental diseases (PMID:23537488).
